3-phenylpropanoate degradation in Escherichia coli (strain SMS-3-5 / SECEC)

Class: Aromatic compound metabolism

Member: 3-phenylpropionate-dihydrodiol/cinnamic acid-dihydrodiol dehydrogenase, gene hcaB (EcSMS35_2694), UniProt B1LNJ7, EC 1.3.1.87
  3-(cis-5,6-dihydroxycyclohexa-1,3-dien-1-yl)propanoate + NAD(+) = 3-(2,3-dihydroxyphenyl)propanoate + NADH + H(+) [RHEA:25062]
  (2E)-3-(cis-5,6-dihydroxycyclohexa-1,3-dien-1-yl)prop-2-enoate + NAD(+) = (2E)-3-(2,3-dihydroxyphenyl)prop-2-enoate + NADH + H(+) [RHEA:25066]
  Function: Converts 3-phenylpropionate-dihydrodiol (PP-dihydrodiol) and cinnamic acid-dihydrodiol (CI-dihydrodiol) into 3-(2,3-dihydroxylphenyl)propanoic acid (DHPP) and 2,3-dihydroxicinnamic acid (DHCI), respectively.
  Evidence for the pathway: by sequence model
Member: 3-phenylpropionate/cinnamic acid dioxygenase ferredoxin--NAD(+) reductase component, gene hcaD (EcSMS35_2695), UniProt B1LNJ8, EC 1.18.1.3
  2 reduced [2Fe-2S]-[ferredoxin] + NAD(+) + H(+) = 2 oxidized [2Fe-2S]-[ferredoxin] + NADH [RHEA:16521]
  Cofactors: FAD
  Function: Part of the multicomponent 3-phenylpropionate dioxygenase, that converts 3-phenylpropionic acid (PP) and cinnamic acid (CI) into 3-phenylpropionate-dihydrodiol (PP-dihydrodiol) and cinnamic acid-dihydrodiol (CI-dihydrodiol), respectively.
  Evidence for the pathway: by sequence model
Member: 3-phenylpropionate/cinnamic acid dioxygenase subunit beta, gene hcaF (EcSMS35_2692), UniProt B1LNJ5, EC 1.14.12.19
  3-phenylpropanoate + NADH + O2 + H(+) = 3-(cis-5,6-dihydroxycyclohexa-1,3-dien-1-yl)propanoate + NAD(+) [RHEA:20357]
  (E)-cinnamate + NADH + O2 + H(+) = (2E)-3-(cis-5,6-dihydroxycyclohexa-1,3-dien-1-yl)prop-2-enoate + NAD(+) [RHEA:25058]
  Function: Part of the multicomponent 3-phenylpropionate dioxygenase. Converts 3-phenylpropionic acid (PP) and cinnamic acid (CI) into 3-phenylpropionate-dihydrodiol (PP-dihydrodiol) and cinnamic acid-dihydrodiol (CI-dihydrodiol), respectively.
  Evidence for the pathway: by sequence model
Member: 3-(3-hydroxy-phenyl)propionate/3-hydroxycinnamic acid hydroxylase, gene mhpA (EcSMS35_0378), UniProt B1LIN2, EC 1.14.13.127
  3-(3-hydroxyphenyl)propanoate + NADH + O2 + H(+) = 3-(2,3-dihydroxyphenyl)propanoate + NAD(+) + H2O [RHEA:24785]
  (2E)-3-(3-hydroxyphenyl)prop-2-enoate + NADH + O2 + H(+) = (2E)-3-(2,3-dihydroxyphenyl)prop-2-enoate + NAD(+) + H2O [RHEA:27846]
  Cofactors: FAD
  Function: Catalyzes the insertion of one atom of molecular oxygen into position 2 of the phenyl ring of 3-(3-hydroxyphenyl)propionate (3-HPP) and hydroxycinnamic acid (3HCI).
  Evidence for the pathway: by sequence model
Member: 2,3-dihydroxyphenylpropionate/2,3-dihydroxicinnamic acid 1,2-dioxygenase, gene mhpB (EcSMS35_0379), UniProt B1LIN3, EC 1.13.11.16
  3-(2,3-dihydroxyphenyl)propanoate + O2 = (2Z,4E)-2-hydroxy-6-oxonona-2,4-dienedioate + H(+) [RHEA:23840]
  (2E)-3-(2,3-dihydroxyphenyl)prop-2-enoate + O2 = (2Z,4E,7E)-2-hydroxy-6-oxonona-2,4,7-trienedioate + H(+) [RHEA:25054]
  Cofactors: Fe(2+)
  Evidence for the pathway: by sequence model
Member: 2-keto-4-pentenoate hydratase, gene mhpD (EcSMS35_0381), UniProt B1LIN5, EC 4.2.1.80
  (S)-4-hydroxy-2-oxopentanoate = (2Z)-2-hydroxypenta-2,4-dienoate + H2O [RHEA:22580]
  Cofactors: a divalent metal cation
  Function: Catalyzes the conversion of 2-hydroxypentadienoic acid (enolic form of 2-oxopent-4-enoate) to 4-hydroxy-2-ketopentanoic acid.
  Evidence for the pathway: by sequence model
Member: 4-hydroxy-2-oxovalerate aldolase, gene mhpE (EcSMS35_0383), UniProt B1LIN7, EC 4.1.3.39
  (S)-4-hydroxy-2-oxopentanoate = acetaldehyde + pyruvate [RHEA:22624]
  Evidence for the pathway: by sequence model
Member: Acetaldehyde dehydrogenase, gene mhpF (EcSMS35_0382), UniProt B1LIN6, EC 1.2.1.10
  acetaldehyde + NAD(+) + CoA = acetyl-CoA + NADH + H(+) [RHEA:23288]
  Function: Catalyzes the conversion of acetaldehyde to acetyl-CoA, using NAD(+) and coenzyme A. Is the final enzyme in the meta-cleavage pathway for the degradation of aromatic compounds.
  Evidence for the pathway: by sequence model
